# DVU0619 regulon

Organism: Desulfovibrio salexigens DSM 2638
Source: RegPrecise 3
Regulator type: Transcription factor
Size: 1 genes in 1 operons
Method: comparative genomics reconstruction; positions are relative to the first gene's start codon

Regulated operons:
- Desal_1330. Sites: AGGAAATAATAATTCCT at -276 (score 4.8); AAGAACTAAAAGTTCTC at -245 (score 5.5); AAGAACTATAAATTCTT at -119 (score 5.7). Genes: Desal_1330: hypothetical protein.

Regulator family: Fis
Regulator locus tag: Desal_1331
Regulog: DVU0619 - Desulfovibrionales
